# Phenylalkylamine derivative
KEGG drug group DG01807

Class
* Cardiovascular agent
* DG01653  Antiarrhythmics

Members
* Verapamil
* D02356  Verapamil (USAN/INN)
* D00619  Verapamil hydrochloride (JP18/USP)  <JP/US>
* Gallopamil
* D08009  Gallopamil (INN)
* D01969  Gallopamil hydrochloride (JAN)
* Fendiline
* D07185  Fendiline (INN)
* D07943  Fendiline hydrochloride
* Bepridil
* D07520  Bepridil (INN)
* D00631  Bepridil hydrochloride (USAN); Bepridil hydrochloride hydrate (JAN)  <JP>
* D06129  Tiapamil hydrochloride (USAN)
